Automatic matches of the figure's words to Homo sapiens gene names (unchecked): CD36, SRC, MAPK7

Caption: CD36 signal transduction in platelets is via a redox pathway that promotes pathophysiologic thrombosis. In (A), CD36 signaling activates Src family kinases, predominantly Fyn and Lyn, that promotes downstream generation of specific reactive oxygen species, superoxide radical anion and hydrogen peroxide, from NADPH oxidase. Superoxide radical and hydrogen peroxide then activate redox-sensitive signaling pathways, including the MAP kinase ERK5. ERK5 links platelet CD36 to a prothrombotic phenotype. Interruption of this pathway by either pharmacologically, by blocking antibodies, or through genetic deficiency of key components prevented platelet activation and subsequent thrombosis in dyslipidemia. In (B), under pathophysiologic conditions, redox-dependent events initiated by CD36 enhances phosphatidylserine externalization predominantly through apoptotic-like caspase signaling. This ERK5 dependent pathway cross-talks with the collagen receptor GPVI pathway to enhance phosphatidylserine exposure, subsequent fibrin formation, and promote pathological arterial thrombosis. In (C), the physiologic pathways of phosphatidylserine externalization and integrin activation are described to the left, where physiologic agonists activate their receptors and triggers receptor-dependent signaling pathways. In one phenotype, signaling by physiologic agonists promote activation of integrin aIIbb3 that leads to platelet aggregation and subsequent thrombosis. In another phenotype, potent physiologic agonists activate the peptidylprolyl isomerase cyclophilin D to sensitize the formation of the mitochondrial permeability transition pore that enhances procoagulant phosphatidylserine externalization. This mechanism promotes assembly of the prothrombinase complex to promote thrombin generation and subsequent fibrin deposition to support thrombosis. An alternative physiologic pathway to phosphatidylserine externalization was described, in which aged platelets promote phosphatidylserine externalization through apoptotic-like signaling. Phosphatidylserine exposure in this setting enhances platelet clearance.
Paper: CD36 Signaling in Vascular Redox Stress. Moua Yang, et al. Free Radic Biol Med. ;136:159-171. PMC6488418, F7
Pathway figure: Figure 4.Platelet CD36 redox signaling promotes phosphatidylserine externalization
